N(6)-(2E)-butenoyl-L-lysyl-[protein] + NAD(+) + H2O = 2''-O-(2E)-but-2-enoyl-ADP-D-ribose + nicotinamide + L-lysyl-[protein]
Rhea reaction RHEA:69332

Left side:
- N(6)-(2E)-butenoyl-L-lysyl-[protein]: GENERIC:13707; reactive part N(6)-(E)-but-2-enoyl-L-lysine residue (CHEBI:137954)
- NAD(+) [NAD(1−)]: CHEBI:57540; formula C21H26N7O14P2, charge -1; SMILES NC(=O)c1ccc[n+]([C@@H]2O[C@H](COP(=O)([O-])OP(=O)([O-])OC[C@H]3O[C@@H](n4cnc5c(N)ncnc54)[C@H](O)[C@@H]3O)[C@@H](O)[C@H]2O)c1
- H2O [water]: CHEBI:15377; formula H2O, charge 0; SMILES O
Right side:
- 2''-O-(2E)-but-2-enoyl-ADP-D-ribose [2''-O-crotonyl-ADP-D-ribose]: CHEBI:183235; formula C19H25N5O15P2, charge -2; SMILES C/C=C/C(=O)O[C@H]1C(O)O[C@H](COP(=O)([O-])OP(=O)([O-])OC[C@H]2O[C@@H](n3cnc4c(N)ncnc43)[C@H](O)[C@@H]2O)[C@H]1O
- nicotinamide: CHEBI:17154; formula C6H6N2O, charge 0; SMILES NC(=O)c1cccnc1
- L-lysyl-[protein]: GENERIC:9752; reactive part L-lysine residue (CHEBI:29969)
Reaction SMILES (left to right): *N[C@@H](CCCCNC(=O)/C=C/C)C(*)=O.NC(=O)C1=CC=C[N+]([C@@H]2O[C@H](COP(=O)([O-])OP(=O)([O-])OC[C@H]3O[C@@H](N4C=NC5=C4N=CN=C5N)[C@H](O)[C@@H]3O)[C@@H](O)[C@H]2O)=C1.[H]O[H]>>C/C=C/C(=O)O[C@H]1C(O)O[C@H](COP(=O)([O-])OP(=O)([O-])OC[C@H]2O[C@@H](N3/C=N\C4=C(N)N=CN=C43)[C@H](O)[C@@H]2O)[C@H]1O.NC(=O)C1=CC=CN=C1.*N[C@@H](CCCC[NH3+])C(*)=O
Status: approved, chemically balanced.
Gene Ontology function: GO:0160011 NAD-dependent protein decrotonylase activity
Specific form of: N(6)-acyl-L-lysyl-[protein] + NAD(+) + H2O = 2''-O-acyl-ADP-D-ribose + nicotinamide + L-lysyl-[protein] (RHEA:54172)

Enzymes curated in Swiss-Prot (3 proteins, 3 organisms):
- Homo sapiens (Human): SIRT1, NAD-dependent protein deacetylase sirtuin-1 (Q96EB6; physiological direction left-to-right; experimental; PMID:28497810)
- Mus musculus (Mouse): Sirt1, NAD-dependent protein deacetylase sirtuin-1 (Q923E4; physiological direction left-to-right; by similarity)
- Rattus norvegicus (Rat): Sirt1, NAD-dependent protein deacetylase sirtuin-1 (A0A0G2JZ79; physiological direction left-to-right; by similarity)

Literature: PMID:28497810
